Organism: Fervidobacterium nodosum (strain ATCC 35602 / DSM 5306 / Rt17-B1)

Member: Glycogen synthase, gene glgA (Fnod_0306), UniProt A7HJT8, EC 2.4.1.21
  [(1->4)-alpha-D-glucosyl](n) + ADP-alpha-D-glucose = [(1->4)-alpha-D-glucosyl](n+1) + ADP + H(+) [RHEA:18189]
  Evidence for the pathway: by sequence model
Member: Glucose-1-phosphate adenylyltransferase, gene glgC (Fnod_1505), UniProt A7HN65, EC 2.7.7.27
  alpha-D-glucose 1-phosphate + ATP + H(+) = ADP-alpha-D-glucose + diphosphate [RHEA:12120]
  Evidence for the pathway: by sequence model

Pathway: glycogen biosynthesis (glycan biosynthesis) in Fervidobacterium nodosum (strain ATCC 35602 / DSM 5306 / Rt17-B1).
